Aoah (MGI:MGI:1350928)
Organism: Mus musculus
Type: Gene Ontology causal activity model

Annotated activities:
- Aoah has acyloxyacyl hydrolase activity [PMID 15155618]
- Aoah acts causally upstream of or within lipopolysaccharide metabolic process [PMID 15155618]
- Aoah acts causally upstream of or within negative regulation of inflammatory response [PMID 15155618]